Curated chemical-gene interactions, Comparative Toxicogenomics Database
Organism: organism not stated

The compound results in decreased activity of protein:
- ACHE (PMID 17018647)

Compound: Diazinon (MeSH D003976)
